A human disease entry

## Genes
LIPC (lipase C, hepatic type)

## Pathways
Cholesterol metabolism (hsa04979)
Glycerolipid metabolism (hsa00561)

Name of this disease: Hepatic lipase deficiency
KEGG disease H02329
Category: Inherited metabolic disorder

Hepatic lipase deficiency is a rare autosomal recessive disorder, characterized by elevated levels of triglycerides and cholesterol. Some patients have premature cardiovascular disease. Missense mutations in LIPC have been identified to be responsible for this disease.

## Classification
Human diseases in ICD-11 classification > 05 Endocrine, nutritional or metabolic diseases > Metabolic disorders > Disorders of lipoprotein metabolism or certain specified lipidaemias > 5C80  Hyperlipoproteinaemia

## Cross-references
ICD-11: 5C80.Y
ICD-10: E78.4
MeSH: C535904
OMIM: 614025

## References
Breckenridge WC et al. Lipoprotein abnormalities associated with a familial deficiency of hepatic lipase. Atherosclerosis 45:161-79 (1982) PMID:6961921 [LIPC]
Ruel IL et al. Characterization of a novel mutation causing hepatic lipase deficiency among French Canadians. J Lipid Res 44:1508-14 (2003) PMID:12777476 [LIPC]
